Compound: N-Acetyl-2-arylethylamine
KEGG compound C15535

## Properties
  Formula: C4H8NOR

## Reactions
  Acetyl-CoA + 2-Arylethylamine <=> CoA + N-Acetyl-2-arylethylamine (R03760, EC 2.3.1.87)

## Comment
  Generic compound in reaction hierarchy

## Cross-references
  PubChem: 17396527
  ChEBI: 55469
